Relations of Homo sapiens RNVU1-7 in Comparative Toxicogenomics Database, through Pathway Commons

RNVU1-7 is affected by 5-aza-2'-deoxycytidine [PMID 23300844]; cisplatin [PMID 23300844]; doxorubicin [PMID 29803840]; leflunomide [PMID 28988120]; picene [PMID 32251684]; pioglitazone [PMID 30031879].